1-(1Z-octadecenyl)-2-(9Z-octadecenoyl)-sn-glycero-3-phosphoethanolamine + L-serine = 1-(1Z-octadecenyl)-2-(9Z-octadecenoyl)-sn-glycero-3-phospho-L-serine + ethanolamine
Rhea reaction RHEA:41600

Left side:
- 1-(1Z-octadecenyl)-2-(9Z-octadecenoyl)-sn-glycero-3-phosphoethanolamine [1-(1Z-octadecenyl)-2-(9Z-octadecenoyl)-sn-glycero-3-phosphoethanolamine zwitterion]: CHEBI:78340; formula C41H80NO7P, charge 0; SMILES CCCCCCCC/C=C\CCCCCCCC(=O)O[C@H](CO/C=C\CCCCCCCCCCCCCCCC)COP(=O)([O-])OCC[NH3+]
- L-serine [L-serine zwitterion]: CHEBI:33384; formula C3H7NO3, charge 0; SMILES [NH3+][C@@H](CO)C(=O)[O-]
Right side:
- 1-(1Z-octadecenyl)-2-(9Z-octadecenoyl)-sn-glycero-3-phospho-L-serine [1-(1Z-octadecenyl)-2-oleoyl-sn-glycero-3-phosphoserine(1−)]: CHEBI:78341; formula C42H79NO9P, charge -1; SMILES CCCCCCCC/C=C\CCCCCCCC(=O)O[C@H](CO/C=C\CCCCCCCCCCCCCCCC)COP(=O)([O-])OC[C@H]([NH3+])C(=O)[O-]
- ethanolamine [ethanolaminium(1+)]: CHEBI:57603; formula C2H8NO, charge 1; SMILES [NH3+]CCO
Reaction SMILES (left to right): CCCCCCCC/C=C\CCCCCCCC(=O)O[C@H](CO/C=C\CCCCCCCCCCCCCCCC)COP(=O)([O-])OCC[NH3+].[NH3+][C@@H](CO)C(=O)[O-]>>CCCCCCCC/C=C\CCCCCCCC(=O)O[C@H](CO/C=C\CCCCCCCCCCCCCCCC)COP(=O)([O-])OC[C@H]([NH3+])C(=O)[O-].[NH3+]CCO
Status: approved, chemically balanced.
Specific form of: a 1-O-(1Z-alkenyl)-2-acyl-sn-glycero-3-phosphoethanolamine + L-serine = 1-O-(1Z-alkenyl)-2-acyl-sn-glycero-3-phospho-L-serine + ethanolamine (RHEA:41632)

Enzymes curated in Swiss-Prot (7 proteins, 7 organisms):
- Mus musculus (Mouse): Ptdss2, Phosphatidylserine synthase 2 (Q9Z1X2; physiological direction left-to-right; experimental; PMID:23071296)
- Cricetulus griseus (Chinese hamster) (Cricetulus barabensis griseus): PTDSS2, Phosphatidylserine synthase 2 (O08888; physiological direction left-to-right; by similarity)
- Danio rerio (Zebrafish) (Brachydanio rerio): ptdss2, Phosphatidylserine synthase 2 (E7EY42; physiological direction left-to-right; by similarity)
- Gallus gallus (Chicken): PTDSS1, Phosphatidylserine synthase 2 (E1BYA3; physiological direction left-to-right; by similarity)
- Homo sapiens (Human): PTDSS2, Phosphatidylserine synthase 2 (Q9BVG9; physiological direction left-to-right; by similarity)
- Rattus norvegicus (Rat): Ptdss2, Phosphatidylserine synthase 2 (B2GV22; physiological direction left-to-right; by similarity)
- Xenopus tropicalis (Western clawed frog) (Silurana tropicalis): ptdss2, Phosphatidylserine synthase 2 (Q08D11; physiological direction left-to-right; by similarity)

Literature: PMID:23071296
